S-(6-hydroxy-4-methylhexan-4-yl)-L-cysteine (cpd35284) in ModelSEED biochemistry

formula C10H21NO3S, charge 0, mass 235.341; SMILES CCCC(C)(CCO)SC[C@H]([NH3+])C(=O)[O-]; InChIKey TZOZQHMXIZVAKI-PEHGTWAWSA-N

Synonyms: S-(1-hydroxy-3-methylhexan-3-yl)-L-Cys zwitterion; S-(1-hydroxy-3-methylhexan-3-yl)-L-cysteine; S-(6-hydroxy-4-methylhexan-4-yl)-L-Cys zwitterion; S-(6-hydroxy-4-methylhexan-4-yl)-L-cysteine zwitterion

MetaCyc CPD-21108; ChEBI 145805

Formed in:
- H2O + 3-methyl-3-sulfanylhexan-1-ol-[Cys-Gly] conjugate <=> Glycine + S-(6-hydroxy-4-methylhexan-4-yl)-L-cysteine (rxn42296)
Consumed in:
- H2O + S-(6-hydroxy-4-methylhexan-4-yl)-L-cysteine <=> NH3 + Pyruvate + 3-methyl-3-sulfanylhexan-1-ol (rxn44107)
- S-(6-hydroxy-4-methylhexan-4-yl)-L-cysteine <=> Dehydroalanine + 3-methyl-3-sulfanylhexan-1-ol (rxn46682)